Relations of Homo sapiens LINC01585 in Comparative Toxicogenomics Database, through Pathway Commons

LINC01585 is affected by S-(1,2-dichlorovinyl)-L-cysteine [PMID 35811015].